Flavivirus envelope protein E
KEGG ortholog K25003
Symbol: E

Pathways
Virion - Flavivirus and Alphavirus (map03264)

Functional classification
KEGG Orthology (KO) > Brite Hierarchies > Viral protein families > Viral proteins
KEGG Orthology (KO) > Brite Hierarchies > Viral protein families > Viral fusion proteins
Viral proteins > +ssRNA viruses > Flavivirus
Viral fusion proteins > Class II fusion proteins > Flaviviridae
Virus entry [br03220.html] > Viral entry protein - human receptor protein interactions
Virus entry [br03220.html] > Viral entry protein - non-protein receptor interactions

References
de Borba L et al. Synergistic interactions between the NS3(hel) and E proteins contribute to the virulence of dengue virus type 1. PLoS Negl Trop Dis 6:e1624 (2012) doi:10.1371/journal.pntd.0001624
Yu IM et al. Structure of the immature dengue virus at low pH primes proteolytic maturation. Science 319:1834-7 (2008) doi:10.1126/science.1153264
